Data on one enzyme class from the literature (BRENDA)
Reaction: 3D-3,5/4-trihydroxycyclohexa-1,2-dione + H2O = 5-deoxy-D-glucuronate
Natural substrates and products in Bacillus subtilis: 3D-3,5/4-trihydroxycyclohexa-1,2-dione + H2O -> 5-deoxy-D-glucuronate (the enzyme is part of the myo-inositol degradation pathway leading to acetyl-CoA) [Yoshida 2008]
Substrates and products in Bacillus subtilis: 3D-3,5/4-trihydroxycyclohexa-1,2-dione + H2O -> 5-deoxy-D-glucuronate [Yoshida 2008]
Specific activity in Bacillus subtilis: 253 µmol/min/mg (protein extract of Escherichia coli cells that recombinantly express the enzyme, pH and temperature not specified in the publication) [Yoshida 2008]
Function in Bacillus subtilis: physiological function (the enzyme is part of the myo-inositol degradation pathway leading to acetyl-CoA) [Yoshida 2008]
Cloning in Bacillus subtilis: expression in Escherichia coli [Yoshida 2008]
Natural substrates and products in Rhizobium leguminosarum: 3D-3,5/4-trihydroxycyclohexa-1,2-dione + H2O -> 5-deoxy-D-glucuronate [Fry 2001]
Subunits in Rhizobium leguminosarum: x * 66730, calculated from amino acid sequence [Fry 2001]
Molecular weight in Rhizobium leguminosarum: 66730 Da (x * 66730, calculated from amino acid sequence) [Fry 2001]
pI in Rhizobium leguminosarum: 6.1 (calculated from amino acid sequence) [Fry 2001]
Natural substrates and products in Bacillus subtilis 168: 3D-3,5/4-trihydroxycyclohexa-1,2-dione + H2O -> 5-deoxy-D-glucuronate (the enzyme is part of the myo-inositol degradation pathway leading to acetyl-CoA) [Yoshida 2008]
Substrates and products in Bacillus subtilis 168: 3D-3,5/4-trihydroxycyclohexa-1,2-dione + H2O -> 5-deoxy-D-glucuronate [Yoshida 2008]
Natural substrates and products in Rhizobium leguminosarum 3841: 3D-3,5/4-trihydroxycyclohexa-1,2-dione + H2O -> 5-deoxy-D-glucuronate [Fry 2001]

Enzyme: EC 3.7.1.22: 3D-(3,5/4)-trihydroxycyclohexane-1,2-dione acylhydrolase (ring-opening).
Class: Hydrolases > Acting on carbon-carbon bonds > In ketonic substances
Synonyms: IolD, More, THcHDO hydrolase
BRENDA pathways: myo-inositol biosynthesis
KEGG pathways: Inositol phosphate metabolism; Microbial metabolism in diverse environments
MetaCyc pathways: myo-inositol degradation I
Protein in Bacillus subtilis: iolD (P42415) [Yoshida 2008]
Names used in Bacillus subtilis: IolD [Yoshida 2008]; THcHDO hydrolase [Yoshida 2008]
Protein in Rhizobium leguminosarum: iolD (Q9L3I0) (bv. viciae) [Fry 2001]
Names used in Rhizobium leguminosarum: IolD [Fry 2001]; acetolactate synthase [Fry 2001]
Protein in Bacillus subtilis 168: iolD (P42415) [Yoshida 2008]
Protein in Rhizobium leguminosarum 3841: iolD (Q9L3I0) (bv. viciae) [Fry 2001]

References:
[Yoshida 2008] Yoshida, K., Yamaguchi, M.; Morinaga, T.; Kinehara, M.; Ikeuchi, M.; Ashida, H.; Fujita, Y. myo-Inositol catabolism in Bacillus subtilis (2008), J. Biol. Chem., 283, 10415-10424.
[Fry 2001] Fry, J.; Wood, M.; Poole, P.S. Investigation of myo-inositol catabolism in Rhizobium leguminosarum bv. viciae and its effect on nodulation competitiveness (2001), Mol. Plant Microbe Interact., 14, 1016-1025.